# ScrR regulon

Organism: Aeromonas salmonicida subsp. salmonicida A449
Source: RegPrecise 3
Regulator type: Transcription factor
Regulation mode: repressor
Size: 5 genes in 2 operons
Method: comparative genomics reconstruction; positions are relative to the first gene's start codon

Regulated operons:
Operon scrK-scrA-scrB-scrR
  Site: TAGCTAAATCGGTTTAGCTG at -108 (score 6.7)
  scrK (ASA_2993): Fructokinase (EC 2.7.1.4)
  scrA (ASA_2992): PTS system, sucrose-specific IIB component (EC 2.7.1.69) / PTS system, sucrose-specific IIC component (EC 2.7.1.69)
  scrB (ASA_2991): Sucrose-6-phosphate hydrolase (EC 3.2.1.26)
  scrR (ASA_2990): Sucrose operon repressor ScrR, LacI family
Operon scrY
  Sites: TGGCTGAAAGGGTTTAGCTG at -109 (score 5.7); TAGCTAAAACGGTTTAGCTA at -78 (score 7)
  scrY (ASA_2994): Sucrose-specific outer membrane porin

Biological process: Sucrose utilization
Effector: Sucrose-6-phosphate
Regulator family: LacI
Regulator locus tag: ASA_2990
Regulog: ScrR - Psychromonadaceae/Aeromonadales
